Summary of the regulatory network and mechanisms of circ_ASPH in CCA cells.Abbreviations: ASPH: aspartate B‐hydroxylase; CCA: cholangiocarcinoma
Circ_ASPH promotes cholangiocarcinoma growth and metastasis through the miR‐581/ATP‐binding cassette transporter G1 signaling pathway. Yi Xu, et al. Cancer Commun (Lond). 2020 Oct;40(10):545-550. PMC7571393, F2

Summary of the regulatory network and mechanisms of circ_ASPH in CCA cells.Abbreviations: ASPH: aspartate β‐hydroxylase; CCA: cholangiocarcinoma

Possible Homo sapiens genes, matched automatically to the figure's text: MIR581, ABCG1, ASPH
